MNXR176884: RXN-5441.c

Reaction: 3-indoleglyoxylic acid = (2R)-2-hydroxy-2-(indol-3-yl)acetate
Not balanced or not checked.
Compounds:
- 3-indoleglyoxylic acid (MNXM11880; chebi:233874), C10H7NO3, charge 0, SMILES O=C(O)C(=O)C1=CNC2=C1C=CC=C2
- (2R)-2-hydroxy-2-(indol-3-yl)acetate (MNXM1364439; metacycM:INDOLE-3-GLYCOLATE), C10H8NO3, charge -1, SMILES O=C([O-])[C@H](O)C1=CNC2=C1C=CC=C2
EC numbers: 1.13.99.3 (tryptophan 2'-dioxygenase)

The same reaction in each source database:
- ModelSEED rxn24076 (RXN-5441.c): indole-3-glycolate = 2 H+ + indole-3-glyoxylate
